BS and M chloroplast distribution of proteins involved in primary carbon metabolism
Reconstruction of Metabolic Pathways, Protein Expression, and Homeostasis Machineries across Maize Bundle Sheath and Mesophyll Chloroplasts: Large-Scale Quantitative Proteomics Using the First Maize Genome Assembly. Giulia Friso, et al. Plant Physiol. 2010 Mar;152(3):1219-1250. PMC2832236, F5

BS and M chloroplast distribution of proteins involved in primary carbon metabolism. Proteins include the Calvin cycle and photorespiration, the OPP pathway, proteins leading up to starch synthesis, the malate shuttle, as well as C3 homologues of malate shuttle proteins (PPDK and MDH). Tentative transporters are indicated, and assignment is based on . BS-M bar diagrams and color coding are as described in the legend to . Relative accumulation levels (based on nSAF) of proteins averaged across BS and M chloroplasts are shown as colored squares, with the scale indicated. Abbreviations are explained in the text and in Supplemental Table S3.

Possible Homo sapiens genes, matched automatically to the figure's text: PEPC, PGP, C3, GIP, RPE, PGM1, PGM2, PGK1, PGK2
